Possible Homo sapiens genes, matched automatically to the figure's text: BAD, BAX, PRNP, CREB1, CREB3, CREB5, CREB3L1, CREB3L2, CREB3L3, CREB3L4, CREM, ATF1, ATF2

Caption: Several mechanisms have been proposed by which PrPC to PrPSc conversion results in neurodegeneration. PrPSc might produce mitochondrial stress, leading to apoptosis by the well-known pathway involving translocation of the proapoptotic proteins Bax and Bad and the release of cytochrome C, which forms the apoptosome []. Formation of this complex activates caspase-9, which in turn activates the executor caspase-3. An alternative model implicates sustained ER stress []. Chronic ER stress results in the activation of the ER-resident caspase-12 (caspase-4 in humans), which in turn cleaves and activates caspase-3 []. Another proposed mechanism by which ER stress leads to neurodegeneration involves hyperactivation of the phosphatase calcineurin owing to extensive calcium release from the ER. Activated calcineurin dephosphorylates several important proteins, including the transcription factor CREB and the proapoptotic protein Bad, resulting in synaptic damage and neuronal death. Several or all of these pathways and perhaps others (such as autophagy or neuronal death induced by synaptic and dendritic loss) could be operating simultaneously in the brain of prion-infected individuals, which would explain why knocking out one specific signaling pathway does not substantially change the progression of the disease.
Paper: The intricate mechanisms of neurodegeneration in prion diseases. Claudio Soto, et al. Trends Mol Med. ;17(1):14-24. PMC3056171, F2
Pathway figure: Intricate mechanisms of neurodegeneration in prion diseases
